L-proline biosynthesis in Salmonella paratyphi A (strain AKU_12601)

Class: Amino-acid biosynthesis

Sub-pathway: L-glutamate 5-semialdehyde from L-glutamate
Step 1 of 2: Glutamate 5-kinase, gene proB (SSPA2271), UniProt B5BDP8, EC 2.7.2.11
  L-glutamate + ATP = L-glutamyl 5-phosphate + ADP [RHEA:14877]
  Location: Cytoplasm
  Function: Catalyzes the transfer of a phosphate group to glutamate to form L-glutamate 5-phosphate.
  Evidence for the pathway: by sequence model
Step 2 of 2: Gamma-glutamyl phosphate reductase, gene proA (SSPA2270), UniProt B5BDP7, EC 1.2.1.41
  L-glutamate 5-semialdehyde + phosphate + NADP(+) = L-glutamyl 5-phosphate + NADPH + H(+) [RHEA:19541]
  Location: Cytoplasm
  Function: Catalyzes the NADPH-dependent reduction of L-glutamate 5-phosphate into L-glutamate 5-semialdehyde and phosphate. The product spontaneously undergoes cyclization to form 1-pyrroline-5-carboxylate.
  Evidence for the pathway: by sequence model
